EC 4.7.1.1: alpha-D-ribose 1-methylphosphonate 5-phosphate C-P-lyase (BRENDA)
Reaction: alpha-D-ribose 1-methylphosphonate 5-phosphate + S-adenosyl-L-methionine + reduced electron acceptor = alpha-D-ribose 1,2-cyclic phosphate 5-phosphate + methane + L-methionine + 5'-deoxyadenosine + oxidized electron acceptor
Class: Lyases > carbon-phosphorus lyases > carbon-phosphorus lyases (only sub-subclass identified to date)
Synonyms: P279_10500, phnJ
MetaCyc pathways: (aminomethyl)phosphonate degradation; glyphosate degradation III; methylphosphonate degradation I; methylphosphonate degradation II

Protein in Escherichia coli: phnJ (P16688) [Kamat 2011, Kamat 2013]; studied in [Hove-Jensen 2011, Jochimsen 2011]
Natural substrates and products in Escherichia coli: alpha-D-ribose 1-methylphosphonate 5-phosphate -> alpha-D-ribose 1,2-cyclic-phosphate 5-phosphate + methane [Hove-Jensen 2011, Kamat 2013, Jochimsen 2011]
Substrates and products in Escherichia coli: alpha-D-ribose 1-methylphosphonate 5-phosphate -> alpha-D-ribose 1,2-cyclic-phosphate 5-phosphate + methane (the carbon-phosphorus bond of the substrate is cleaved via a radical-based reaction to alpha-D-ribose 1,2-cyclic-phosphate 5-phosphate and methane in the presence of S-adenosyl-L-methionine. Enzyme additionally requires S-adenosyl-L-methionine) [Kamat 2011]
Cofactors in Escherichia coli: S-adenosyl-L-methionine [Kamat 2011, Kamat 2013]; [4Fe-4S]-center (enzyme shows a absorption band centered at 403 nm and has a reddish-brown colour. The absorption band disappears upon addition of 1 mM dithionite) [Kamat 2011]; [4Fe-4S]-center [Kamat 2013]
Metals and ions in Escherichia coli: Iron (enzyme binds 2.2 equivalents of iron per monomer) [Kamat 2011]
Function in Escherichia coli: physiological function (deletion of the enzyme gene from Escherichia coli leads to the detection of alpha-D-ribose 1-methylphosphonate in the growth medium. alpha-D-Ribose 1-methylphosphonate is the ultimate substrate for the actual C-P lyase reaction) [Kamat 2011]
Variants in Escherichia coli: C241A (inactive) [Kamat 2013]; C244A (inactive) [Kamat 2013]; C266A (inactive) [Kamat 2013]; C272A (inactive) [Kamat 2013]
Subunits in Escherichia coli: x * 38000, SDS-PAGE [Jochimsen 2011]; x * 31800, calculated from amino acid sequence [Jochimsen 2011]
Molecular weight in Escherichia coli: 31800 Da (x * 31800, calculated from amino acid sequence) [Jochimsen 2011]; 38000 Da (x * 38000, SDS-PAGE) [Jochimsen 2011]
pH optimum in Escherichia coli: 6.8 (assay at) [Kamat 2011]
Names used in Escherichia coli: phnJ [Kamat 2011, Hove-Jensen 2011, Kamat 2013, Jochimsen 2011]

Protein in Stutzerimonas stutzeri: phnJ (Q6RCD3) (Stutzerimonas stutzeri) [Sosa 2020]
Function in Stutzerimonas stutzeri: evolution (quantification of the abundance of C-P lyase in bacterial communities in the western North Atlantic Ocean, metagenomic analysis of C-P lyase abundance in 46 metagenomes obtained focussing on the gene phnJ, which encodes the key enzyme that catalyzes C-P bond cleavage, overview) [Sosa 2020]; physiological function (analysis of the potential for phosphonate degradation in surface waters by natural microbial assemblages in the western North Atlantic Ocean. Phosphonates can support CH4 and C2H4 supersaturation in the region, role of phosphate concentration in controlling phosphonate turnover and the production of CH4 and C2H4 in the upper ocean. 31P-nuclear magnetic resonance analysis of high molecular weight dissolved organic matter (HMWDOM), as well as methane and ethylene saturation and sea-air flux calculations, overview. The breakdown of the C-P bond in phosphonates is catalyzed by enzyme C-P-lyase encoded by gene phnJ, which is a good marker for the C-P lyase pathway. Phosphonate degradation is an important source of CH4 and C2H4 in the phosphate-depleted Sargasso Sea. When HMWDOM is degraded by the C-P lyase-containing bacterium Pseudomonas stutzeri, CH4 and C2H4 are produced in a 1:1 ratio indicating methylphosphonate (MPn) and 2-hydroxyethylphosphonate (2-HEP) polysaccharides esters have similar bioavailabilities. Methylphosphonate (MPn) and 2-hydroxyethylphosphonate (2-HEP) account for about 20% of the phosphate associated with HMWDOM and occur in the form of esters bound to polysaccharides) [Sosa 2020]
Names used in Stutzerimonas stutzeri: bacterial C-P lyase [Sosa 2020]; phnJ [Sosa 2020]

Protein in Rhodobacteraceae bacterium PD-2: X6KZG6 [Wang 2017]
Function in Rhodobacteraceae bacterium PD-2: physiological function (in presence of Rhodobacteraceae bacterium PD-2 expressing PhnJ, after a delay of more than 60 days, dinoflagellate Prorocentrum donghaiense can grow in a medium with glyphosate as the sole source of phosphate. Presence of glyphosate induces a shift in the strucutre of the bacterial community involving an increase in glyphosate-degrading species which promotes Prorocentrum donghaiense culture bloom) [Wang 2017]
Names used in Rhodobacteraceae bacterium PD-2: P279_10500 [Wang 2017]; phnJ [Wang 2017]

Protein in Escherichia coli HO2536: studied in [Hove-Jensen 2011]
Natural substrates and products in Escherichia coli HO2536: alpha-D-ribose 1-methylphosphonate 5-phosphate -> alpha-D-ribose 1,2-cyclic-phosphate 5-phosphate + methane [Hove-Jensen 2011]

Protein in Escherichia coli HO2735: studied in [Jochimsen 2011]
Natural substrates and products in Escherichia coli HO2735: alpha-D-ribose 1-methylphosphonate 5-phosphate -> alpha-D-ribose 1,2-cyclic-phosphate 5-phosphate + methane [Jochimsen 2011]

Protein in Stutzerimonas stutzeri HI00D01: phnJ (Q6RCD3) (Stutzerimonas stutzeri) [Sosa 2020]

References:
[Kamat 2011] Kamat, S.S.; Williams, H.J.; Raushel, F.M. Intermediates in the transformation of phosphonates to phosphate by bacteria (2011), Nature, 480, 570-573.
[Hove-Jensen 2011] Hove-Jensen, B.; McSorley, F.R.; Zechel, D.L. Physiological role of phnP-specified phosphoribosyl cyclic phosphodiesterase in catabolism of organophosphonic acids by the carbon-phosphorus lyase pathway (2011), J. Am. Chem. Soc., 133, 3617-3624.
[Kamat 2013] Kamat, S.S.; Williams, H.J.; Dangott, L.J.; Chakrabarti, M.; Raushel, F.M. The catalytic mechanism for aerobic formation of methane by bacteria (2013), Nature, 497, 132-136.
[Jochimsen 2011] Jochimsen, B.; Lolle, S.; McSorley, F.R.; Nabi, M.; Stougaard, J.; Zechel, D.L.; Hove-Jensen, B. Five phosphonate operon gene products as components of a multi-subunit complex of the carbon-phosphorus lyase pathway (2011), Proc. Natl. Acad. Sci. USA, 108, 11393-11398.
[Wang 2017] Wang, C.; Lin, X.; Li, L.; Lin, L.; Lin, S. Glyphosate shapes a dinoflagellate-associated bacterial community while supporting algal growth as sole phosphorus source (2017), Front. Microbiol., 8, 2530 .
[Sosa 2020] Sosa, O.; Burrell, T.; Wilson, S.; Foreman, R.; Karl, D.; Repeta, D. Phosphonate cycling supports methane and ethylene supersaturation in the phosphate-depleted western North Atlantic Ocean (2020), Limnol. Oceanogr., 65, 2443-2459.